iJO1366: Extracellular exchange
Organism: Escherichia coli str. K-12 substr. MG1655
324 reactions.

Boundary reactions, extracellular space, leaves the system: Chloramphenicol; CMP; Core oligosaccharide lipid A; D-Gluconate; D-Glucarate; Core oligosaccharide lipid A diphosphate; D-Glucuronate; D-Glucuronate 1-phosphate; (R)-Propane-1,2-diol; L-Glutamine; Coprogen; L-Glutamate; Glycine; D-Glyceraldehyde; Glycine betaine; Glycerol; (S)-Propane-1,2-diol; 1,4-alpha-D-glucan; Coprogen unloaded (no Fe(III)); 1,5-Diaminopentane; (R)-Glycerate; Glycerol 2-phosphate; 2',3'-Cyclic AMP; 2',3'-Cyclic CMP; 2',3'-Cyclic GMP; 2',3'-Cyclic UMP; 2,3-diaminopropionate; Meso-2,6-Diaminoheptanedioate; Glycerol 3-phosphate; Glycolate; GMP; Guanosine; Oxidized glutathione; Reduced glutathione; GTP; Guanine; Hydrogen; Hydrogen peroxide; Hydrogen sulfide; Hepta-acylated core oligosaccharide lipid A (E. coli); Hepta-acylated KDO(2)-lipid (A); Hexadecanoate (n-C16:0); Hexadecenoate (n-C16:1); Mercury charged 2; L-Histidine; 2-Dehydro-3-deoxy-D-gluconate; 3,4-Dihydroxyphenylacetaldehyde; 3 AMP; 3 CMP; Guanosine 3 phosphate; 3-hydroxycinnamic acid; 3-Hydroxypropanoate; 3-(3-hydroxy-phenyl)propionate; L-Homoserine; Hexanoate (n-C6:0); Hypoxanthine; L-Idonate; 3 UMP; 4-Aminobutanoate; 4-Hydroxyphenylacetaldehyde; 5-Dehydro-D-gluconate; 5-Methylthio-D-ribose; L-alanine-D-glutamate; L-Isoleucine; IMP; Indole; Myo-Inositol; Inosine; Isethionic acid; L-alanine-D-glutamate-meso-2,6-diaminoheptanedioate; L-alanine-D-glutamate-meso-2,6-diaminoheptanedioate-D-alanine; L-alanine-L-glutamate; KDO(2)-lipid IV(A); Acetate; L-Carnitine; Acetoacetate; Acetaldehyde; D-Lactate; L-Lactate; D-Carnitine; Lactose; N-Acetyl-D-galactosamine; N-Acetyl-D-galactosamine 1-phosphate; N-Acetyl-D-glucosamine; L-Leucine; Cytosine; N-Acetyl-D-glucosamine 1-phosphate; N-Acetyl-D-mannosamine; N-Acetylmuramate; KDO(2)-lipid (A); Cu+; Cold adapted KDO(2)-lipid (A); N-Acetylneuraminate; 4-Amino-4-deoxy-L-arabinose modified core oligosaccharide lipid A; O-Acetyl-L-serine; Adenine; Adenosine; Adenosylcobalamin; Silver; Lipoate; L-Lysine; L-Lyxose; D-Malate; Agmatine; 2-Oxoglutarate; Hydrogen cyanide; Beta-Alanine; D-Alanine; L-Alanine; D-Alanyl-D-alanine; D-Allose; Allantoin; AMP; N-Acetyl-D-glucosamine(anhydrous)N-Acetylmuramic acid; L-Arabinose; L-Malate; Maltose; Maltohexaose; Maltopentaose; Maltotriose; Maltotetraose; D-Mannose; Cyanate; D-Mannose 6-phosphate; 2(alpha-D-Mannosyl)-D-glycerate; Melibiose; D-Cysteine; Methanol; D-Methionine; Arbutin; Aerobactin minus Fe3; Aerobactin; L-Methionine; L-Cysteine; L-methionine-R-sulfoxide; L-Methionine Sulfoxide; Minocycline; Myo-Inositol hexakisphosphate; S-Methyl-L-methionine; L-Arginine; L-Ascorbate; L-Asparagine; Arsenite; L-Aspartate; Biotin; Butyrate (n-C4:0); D-Mannitol; Methanesulfonate; Nitrous oxide; Nicotinate.
Boundary reactions, extracellular space, leaves the system: Butanesulfonate; Cobinamide; Cytidine; Cadmium; Cys Gly; NMN; Nitric oxide; Nitrite; Nitrate; Novobiocin; (O16 antigen)x4 core oligosaccharide lipid A; Superoxide anion; Octadecanoate (n-C18:0); Octadecenoate (n-C18:1); Octanoate (n-C8:0); Ornithine; Orotate; Phenylacetaldehyde; Phenethylamine; L-Phenylalanine; Protoheme; Choline; N,N'-diacetylchitobiose; Citrate; Deoxyadenosine; (R)-Pantothenate; Propionate (n-C3:0); DAMP; Propanal; Decanoate (n-C10:0); Phenylpropanoate; Phosphonate; DCMP; L-Proline; Deoxycytidine; L-Prolinylglycine; Psicoselysine; Dodecanoate (n-C12:0); O-Phospho-L-serine; Putrescine; DGMP; Deoxyguanosine; L-Valine; Xanthine; Dihydroxyacetone; Xanthosine 5'-phosphate; DIMP C10H12N4O7P; Deoxyinosine; Xanthosine; Pyridoxamine; D-Xylose; L-Xylulose; Pyridoxal; Pyridoxine; Pyruvate; Quinate; Alpha-D-Ribose 5-phosphate; Rifampin; D-Ribose; L-Rhamnose; D-Sorbitol; D-Serine; L-Serine; Shikimate; Dimethyl sulfide; Sulfur dioxide; Sulfite; Dimethyl sulfoxide; Spermidine; Succinate; Sucrose; Sulfoacetate; D-tartrate; Dopamine; L-tartrate; Taurine; Thiocyanate; Doxorubicin; Thiamin; L-Threonine; DTMP; L-Threonine O-3-phosphate; Thymine; DUMP; Thymidine; Trimethylamine; Deoxyuridine; Trimethylamine N-oxide; Trehalose; L-Tryptophan; Thiosulfate; (enterobacterial common antigen)x4 core oligosaccharide lipid A; Tetradecanoate (n-C14:0); Tetradecenoate (n-C14:1); Phosphoethanolamine KDO(2)-lipid (A); Tetracycline; Enterochelin; Ethanolamine; Tyramine; Ethanesulfonate; L-Tyrosine; Phosphotyrosine; UDP-N-acetyl-D-glucosamine; UDP-N-acetyl-D-galactosamine; UDPglucose; UDPgalactose; Ethanol; UDP-D-glucuronate; UMP; D-Fructose 6-phosphate; Uracil; Urea; Formaldehyde; Uridine; Fe(III)dicitrate; Ferric 2,3-dihydroxybenzoylserine; Fe(III)hydroxamate; Fe(III)hydoxamate, unloaded; Ferrichrome; Ferrichrome minus Fe(III); Fe-enterobactin; Generic ferrioxamine-Fe-III; Ferroxamine minus Fe(3); Formate; D-Fructose; Fructoselysine; D-Fructuronate; L-Fucose; Fumarate; Fusidic acid; D-Glucose 1-phosphate; Sn-Glycero-3-phosphocholine; Sn-Glycero-3-phosphoethanolamine; Glycerophosphoglycerol; Sn-Glycero-3-phospho-1-inositol; Glycerophosphoserine; D-Glucose 6-phosphate; D-Galactose; Beta D-Galactose; Alpha-D-Galactose 1-phosphate; D-Galactarate; D-Galactonate; L-Galactonate; Galactitol; D-Galacturonate; D-Glucosamine; D-Glucosamine 6-phosphate; Gamma-butyrobetaine; GDP.
Boundary reactions, extracellular space, both ways: CO2; Co2+; D-Glucose; H+; H2O; Potassium; Copper; Magnesium; Manganese; Molybdate; Sodium; Ammonium; Calcium; Cob(I)alamin; Nickel; O2; Chloride; Phosphate; Zinc; Selenate; Selenite; Sulfate; Tungstate; Fe2+; Iron (Fe3+).